Glycerophospholipid metabolism - Homo sapiens (human)
KEGG pathway hsa00564
Organism: Homo sapiens (human) (Eukaryotes > Animals > Mammals > Primates)
Class: Metabolism > Lipid metabolism

Phosphatidylcholine (PC) biosynthesis, choline => PC (module M00090, complete in this genome)
1. Choline => Choline phosphate. ATP + Choline <=> ADP + Choline phosphate (R01021, EC 2.7.1.32). Catalysed by choline/ethanolamine kinase: CHKA (1119), CHKB (1120).
2. Choline phosphate => CDP-choline. CTP + Choline phosphate <=> Diphosphate + CDP-choline (R01890, EC 2.7.7.15). Catalysed by choline-phosphate cytidylyltransferase: PCYT1A (5130), PCYT1B (9468).
3. CDP-choline => Phosphatidylcholine. CDP-choline + 1,2-Diacyl-sn-glycerol <=> CMP + Phosphatidylcholine (R01321, EC 2.7.8.2). Catalysed by diacylglycerol cholinephosphotransferase: CHPT1 (56994); choline/ethanolamine phosphotransferase: CEPT1 (10390).

Phosphatidylcholine (PC) biosynthesis, PE => PC (module M00091, complete in this genome)
1. Phosphatidylethanolamine => Phosphatidyl-N-methylethanolamine. S-Adenosyl-L-methionine + Phosphatidylethanolamine <=> S-Adenosyl-L-homocysteine + Phosphatidyl-N-methylethanolamine (R02056, EC 2.1.1.17). Catalysed by phosphatidylethanolamine/phosphatidyl-N-methylethanolamine N-methyltransferase: PEMT (10400).
2. Phosphatidyl-N-methylethanolamine => Phosphatidyl-N-dimethylethanolamine. S-Adenosyl-L-methionine + Phosphatidyl-N-methylethanolamine <=> S-Adenosyl-L-homocysteine + Phosphatidyl-N-dimethylethanolamine (R03424, EC 2.1.1.71). Catalysed by phosphatidylethanolamine/phosphatidyl-N-methylethanolamine N-methyltransferase: PEMT.
3. Phosphatidyl-N-dimethylethanolamine => Phosphatidylcholine. S-Adenosyl-L-methionine + Phosphatidyl-N-dimethylethanolamine <=> S-Adenosyl-L-homocysteine + Phosphatidylcholine (R01320, EC 2.1.1.71). Catalysed by phosphatidylethanolamine/phosphatidyl-N-methylethanolamine N-methyltransferase: PEMT.

Phosphatidylethanolamine (PE) biosynthesis, ethanolamine => PE (module M00092, complete in this genome)
1. Ethanolamine => Ethanolamine phosphate. ATP + Ethanolamine <=> ADP + Ethanolamine phosphate (R01468, EC 2.7.1.82). Catalysed by ethanolamine kinase: ETNK2 (55224), ETNK1 (55500); choline/ethanolamine kinase: CHKA, CHKB.
2. Ethanolamine phosphate => CDP-ethanolamine. CTP + Ethanolamine phosphate <=> Diphosphate + CDP-ethanolamine (R02038, EC 2.7.7.14). Catalysed by ethanolamine-phosphate cytidylyltransferase: PCYT2 (5833).
3. CDP-ethanolamine => Phosphatidylethanolamine. CDP-ethanolamine + 1,2-Diacyl-sn-glycerol <=> CMP + Phosphatidylethanolamine (R02057, EC 2.7.8.1). Catalysed by ethanolaminephosphotransferase: SELENOI (85465); choline/ethanolamine phosphotransferase: CEPT1.

Phosphatidylethanolamine (PE) biosynthesis, PA => PS => PE (module M00093, partly present)
1. Phosphatidate => CDP-diacylglycerol. CTP + Phosphatidate <=> Diphosphate + CDP-diacylglycerol (R01799, EC 2.7.7.41). Catalysed by phosphatidate cytidylyltransferase: CDS1 (1040), CDS2 (8760).
2. CDP-diacylglycerol => Phosphatidylserine. Reaction R01800. No gene is listed for this step.
3. Phosphatidylserine => Phosphatidylethanolamine. Phosphatidylserine <=> Phosphatidylethanolamine + CO2 (R02055, EC 4.1.1.65). Catalysed by phosphatidylserine decarboxylase: PISD (23761).

Further reactions
  Choline => Acetylcholine. Acetyl-CoA + Choline <=> CoA + Acetylcholine (R01023, EC 2.3.1.6). Catalysed by choline O-acetyltransferase: CHAT (1103).
  Acetylcholine => Choline. Acetylcholine + H2O <=> Choline + Acetate (R01026, EC 3.1.1.7). Catalysed by acetylcholinesterase: ACHE (43).
  Choline phosphate => Choline. Choline phosphate + H2O <=> Choline + Orthophosphate (R06871, EC 3.1.3.75). Catalysed by phosphoethanolamine/phosphocholine phosphatase: PHOSPHO1 (162466).
  Phosphatidylcholine => Phosphatidate. Phosphatidylcholine + H2O <=> Phosphatidate + Choline (R01310, EC 3.1.4.4). Catalysed by phospholipase D1/2: PLD1 (5337), PLD2 (5338); phospholipase D3/4: PLD4 (122618), PLD3 (23646).
  Phosphatidate => 1,2-Diacyl-sn-glycerol. Phosphatidate + H2O <=> 1,2-Diacyl-sn-glycerol + Orthophosphate (R02239, EC 3.1.3.4). Catalysed by phospholipid phosphatase: PLPP1 (8611), PLPP2 (8612), PLPP3 (8613); phosphatidate phosphatase LPIN: LPIN1 (23175), LPIN3 (64900), LPIN2 (9663); diacylglycerol diphosphate phosphatase / phosphatidate phosphatase: PLPP4 (196051), PLPP5 (84513).
  1,2-Diacyl-sn-glycerol => Phosphatidate. ATP + 1,2-Diacyl-sn-glycerol <=> ADP + Phosphatidate (R02240, EC 2.7.1.107). Catalysed by diacylglycerol kinase (ATP): DGKK (139189), DGKA (1606), DGKB (1607), DGKG (1608), DGKH (160851), DGKQ (1609), DGKZ (8525), DGKE (8526), DGKD (8527), DGKI (9162).
  Phosphatidylcholine => 1-Acyl-sn-glycero-3-phosphocholine. Phosphatidylcholine + H2O <=> 1-Acyl-sn-glycero-3-phosphocholine + Fatty acid (R01315, EC 3.1.1.4). Catalysed by secretory phospholipase A2: PLA2G10BP (100652777), PLA2G2D (26279), PLA2G2E (30814), PLA2G2C (391013), PLA2G3 (50487), PLA2G1B (5319), PLA2G2A (5320), PLA2G5 (5322), PLA2G2F (64600), PLA2G12A (81579), PLA2G10 (8399), PLA2G12B (84647); phospholipase B1, membrane-associated: PLB1 (151056); cytosolic phospholipase A2: PLA2G4B (100137049), PLA2G4E (123745), PLA2G4F (255189), PLA2G4D (283748), PLA2G4A (5321), PLA2G4C (8605), JMJD7-PLA2G4B (8681); calcium-independent phospholipase A2: PLA2G6 (8398); HRAS-like suppressor 3: PLAAT3 (11145), PLAAT2 (54979).
  1-Acyl-sn-glycero-3-phosphocholine => Phosphatidylcholine. Acyl-CoA + 1-Acyl-sn-glycero-3-phosphocholine <=> CoA + Phosphatidylcholine (R01318, EC 2.3.1.23). Catalysed by lysophosphatidylcholine acyltransferase / lyso-PAF acetyltransferase: LPCAT2 (54947), LPCAT1 (79888); lysophospholipid acyltransferase: LPCAT4 (254531); lysophospholipid acyltransferase 5: LPCAT3 (10162).
  Phosphatidylcholine => 2-Acyl-sn-glycero-3-phosphocholine. Phosphatidylcholine + H2O <=> 2-Acyl-sn-glycero-3-phosphocholine + Fatty acid (R01316, EC 3.1.1.32). Catalysed by HRAS-like suppressor 3: PLAAT3, PLAAT2.
  Phosphatidylcholine => 1-Acyl-sn-glycero-3-phosphocholine. Phosphatidylcholine + Sterol <=> 1-Acyl-sn-glycero-3-phosphocholine + Steryl ester (R02114, EC 2.3.1.43). Catalysed by lecithin-cholesterol acyltransferase: LCAT (3931).
  1-Acyl-sn-glycero-3-phosphocholine => sn-Glycero-3-phosphocholine. 1-Acyl-sn-glycero-3-phosphocholine + H2O <=> sn-Glycero-3-phosphocholine + Fatty acid (R02746, EC 3.1.1.5). Catalysed by lysophospholipase I: LYPLA1 (10434); lysophospholipase III: PLA2G15 (23659); phospholipase B1, membrane-associated: PLB1; lysophospholipid hydrolase: PNPLA6 (10908), PNPLA7 (375775).
  sn-Glycero-3-phosphocholine => sn-Glycerol 3-phosphate + Choline. sn-Glycero-3-phosphocholine + H2O <=> Choline + sn-Glycerol 3-phosphate (R01030, EC 3.1.4.2). Catalysed by glycerophosphocholine phosphodiesterase GPCPD1: GPCPD1 (56261); glycerophosphocholine phosphodiesterase: GDPD5 (81544).
  sn-Glycerol 3-phosphate <=> Glycerone phosphate. sn-Glycerol 3-phosphate + NAD+ <=> Glycerone phosphate + NADH + H+ (R00842, EC 1.1.1.8). Catalysed by glycerol-3-phosphate dehydrogenase (NAD+): GPD1L (23171), GPD1 (2819).
  Glycerone phosphate => Acylglycerone phosphate. Acyl-CoA + Glycerone phosphate <=> CoA + Acylglycerone phosphate (R01013, EC 2.3.1.42). Catalysed by glyceronephosphate O-acyltransferase: GNPAT (8443).
  1-Acyl-sn-glycerol 3-phosphate => Phosphatidate. Phosphatidate + CoA <=> 1-Acyl-sn-glycerol 3-phosphate + Acyl-CoA (R02241, EC 2.3.1.51). Catalysed by lysophosphatidate acyltransferase: AGPAT1 (10554), AGPAT2 (10555); lysocardiolipin and lysophospholipid acyltransferase: LCLAT1 (253558); lysophospholipid acyltransferase 1/2: MBOAT2 (129642), MBOAT1 (154141); lysophosphatidic acid acyltransferase / lysophosphatidylinositol acyltransferase: AGPAT3 (56894), AGPAT4 (56895); lysophosphatidiate acyltransferase: AGPAT5 (55326).
  sn-Glycerol 3-phosphate <=> Glycerone phosphate. sn-Glycerol 3-phosphate + FAD <=> Glycerone phosphate + FADH2 (R00848, EC 1.1.5.3). Catalysed by glycerol-3-phosphate dehydrogenase: GPD2 (2820).
  sn-Glycerol 3-phosphate => 1-Acyl-sn-glycerol 3-phosphate. sn-Glycerol 3-phosphate + Acyl-CoA <=> 1-Acyl-sn-glycerol 3-phosphate + CoA (R00851, EC 2.3.1.15). Catalysed by glycerol-3-phosphate O-acyltransferase 1/2: 128966744, GPAT2 (150763), GPAM (57678); glycerol-3-phosphate O-acyltransferase 3/4: GPAT4 (137964), GPAT3 (84803).
  CDP-glycerol => sn-Glycerol 3-phosphate. CDP-glycerol + H2O <=> CMP + sn-Glycerol 3-phosphate (R00855, EC 3.6.1.16). Catalysed by manganese-dependent ADP-ribose/CDP-alcohol diphosphatase: ADPRM (56985).
  Phosphatidylcholine => Phosphatidylserine. Phosphatidylcholine + L-Serine <=> Phosphatidylserine + Choline (R07377). Catalysed by phosphatidylserine synthase 1: PTDSS1 (9791).
  Phosphatidylserine => 2-Acyl-sn-glycero-3-phosphoserine. Phosphatidylserine + H2O <=> 2-Acyl-sn-glycero-3-phosphoserine + Fatty acid (R04034, EC 3.1.1.111, 3.1.1.32). Catalysed by phosphatidylserine sn-1 acylhydrolase: PLA1A (51365); HRAS-like suppressor 3: PLAAT3, PLAAT2.
  2-Acyl-sn-glycero-3-phosphocholine => sn-Glycero-3-phosphocholine. 2-Acyl-sn-glycero-3-phosphocholine + H2O <=> sn-Glycero-3-phosphocholine + Fatty acid (R02747, EC 3.1.1.5). Catalysed by lysophospholipase II: LYPLA2 (11313); phospholipase B1, membrane-associated: PLB1; lysophospholipid hydrolase: PNPLA6, PNPLA7.
  Phosphatidylethanolamine => Phosphatidate. Phosphatidylethanolamine + H2O <=> Ethanolamine + Phosphatidate (R02051, EC 3.1.4.4). Catalysed by phospholipase D1/2: PLD1, PLD2; phospholipase D3/4: PLD4, PLD3.
  Phosphatidylethanolamine => Ethanolamine phosphate + 1,2-Diacyl-sn-glycerol. Phosphatidylethanolamine + H2O <=> 1,2-Diacyl-sn-glycerol + Ethanolamine phosphate (R02052, EC 3.1.4.62). Catalysed by sphingomyelin synthase / ceramide phosphoethanolamine synthase / phosphatidylethanolamine phospholipase C: SGMS2 (166929), SGMS1 (259230); ceramide phosphoethanolamine synthase / phosphatidylethanolamine phospholipase C: SAMD8 (142891).
  Ethanolamine phosphate => Acetaldehyde. Ethanolamine phosphate + H2O <=> Acetaldehyde + Ammonia + Orthophosphate (R00748, EC 4.2.3.2). Catalysed by ethanolamine-phosphate phospho-lyase: ETNPPL (64850).
  Ethanolamine phosphate => Ethanolamine. Ethanolamine phosphate + H2O <=> Ethanolamine + Orthophosphate (R06870, EC 3.1.3.75). Catalysed by phosphoethanolamine/phosphocholine phosphatase: PHOSPHO1.
  Phosphatidylethanolamine => 1-Acyl-sn-glycero-3-phosphoethanolamine. Phosphatidylethanolamine + H2O <=> 1-Acyl-sn-glycero-3-phosphoethanolamine + Fatty acid (R02053, EC 3.1.1.4). Catalysed by secretory phospholipase A2: PLA2G10BP, PLA2G2D, PLA2G2E, PLA2G2C, PLA2G3, PLA2G1B, PLA2G2A, PLA2G5, PLA2G2F, PLA2G12A, PLA2G10, PLA2G12B; phospholipase B1, membrane-associated: PLB1; cytosolic phospholipase A2: PLA2G4B, PLA2G4E, PLA2G4F, PLA2G4D, PLA2G4A, PLA2G4C, JMJD7-PLA2G4B; calcium-independent phospholipase A2: PLA2G6; HRAS-like suppressor 3: PLAAT3, PLAAT2.
  1-Acyl-sn-glycero-3-phosphoethanolamine => sn-Glycero-3-phosphoethanolamine. 1-Acyl-sn-glycero-3-phosphoethanolamine + H2O <=> Fatty acid + sn-Glycero-3-phosphoethanolamine (R03416, EC 3.1.1.5). Catalysed by lysophospholipase I: LYPLA1; phospholipase B1, membrane-associated: PLB1; lysophospholipid hydrolase: PNPLA6, PNPLA7.
  sn-Glycero-3-phosphoethanolamine => Ethanolamine + sn-Glycerol 3-phosphate. sn-Glycero-3-phosphoethanolamine + H2O <=> Ethanolamine + sn-Glycerol 3-phosphate (R01470, EC 3.1.4.2). Catalysed by glycerophosphocholine phosphodiesterase GPCPD1: GPCPD1; glycerophosphocholine phosphodiesterase: GDPD5.
  1-Acyl-sn-glycero-3-phosphoethanolamine => Phosphatidylethanolamine. Phosphatidylethanolamine + CoA <=> 1-Acyl-sn-glycero-3-phosphoethanolamine + Acyl-CoA (R04480, EC 2.3.1.23). Catalysed by lysophospholipid acyltransferase: LPCAT4; lysophospholipid acyltransferase 5: LPCAT3; lysophospholipid acyltransferase 1/2: MBOAT2, MBOAT1.
  Phosphatidylethanolamine => 2-Acyl-sn-glycero-3-phosphoethanolamine. Phosphatidylethanolamine + H2O <=> 2-Acyl-sn-glycero-3-phosphoethanolamine + Fatty acid (R02054, EC 3.1.1.32). Catalysed by HRAS-like suppressor 3: PLAAT3, PLAAT2.
  2-Acyl-sn-glycero-3-phosphoethanolamine => sn-Glycero-3-phosphoethanolamine. 2-Acyl-sn-glycero-3-phosphoethanolamine + H2O <=> Fatty acid + sn-Glycero-3-phosphoethanolamine (R03417, EC 3.1.1.5). Catalysed by lysophospholipase II: LYPLA2; phospholipase B1, membrane-associated: PLB1; lysophospholipid hydrolase: PNPLA6, PNPLA7.
  Phosphatidylethanolamine => Phosphatidylserine. Phosphatidylethanolamine + L-Serine <=> Phosphatidylserine + Ethanolamine (R07376, EC 2.7.8.29). Catalysed by phosphatidylserine synthase 2: PTDSS2 (81490).
  CDP-diacylglycerol => Phosphatidylglycerophosphate. CDP-diacylglycerol + sn-Glycerol 3-phosphate <=> CMP + Phosphatidylglycerophosphate (R01801, EC 2.7.8.5). Catalysed by CDP-diacylglycerol---glycerol-3-phosphate 3-phosphatidyltransferase: PGS1 (9489).
  CDP-diacylglycerol + Phosphatidylglycerol => Cardiolipin. Phosphatidylglycerol + CDP-diacylglycerol <=> Cardiolipin + CMP (R02030, EC 2.7.8.41). Catalysed by cardiolipin synthase (CMP-forming): CRLS1 (54675).
  Monolysocardiolipin => Cardiolipin. Acyl-CoA + Monolysocardiolipin <=> CoA + Cardiolipin (R09037, EC 2.3.1.-). Catalysed by monolysocardiolipin acyltransferase: TAFAZZIN (6901); lysocardiolipin and lysophospholipid acyltransferase: LCLAT1.
  CDP-diacylglycerol => 1-Phosphatidyl-D-myo-inositol. CDP-diacylglycerol + myo-Inositol <=> CMP + 1-Phosphatidyl-D-myo-inositol (R01802, EC 2.7.8.11). Catalysed by CDP-diacylglycerol--inositol 3-phosphatidyltransferase: CDIPT (10423).
  1-Acylglycerophosphoinositol => 1-Phosphatidyl-D-myo-inositol. Acyl-CoA + 1-Acylglycerophosphoinositol <=> CoA + 1-Phosphatidyl-D-myo-inositol (R09034, EC 2.3.1.-). Catalysed by lysocardiolipin and lysophospholipid acyltransferase: LCLAT1; lysophospholipid acyltransferase 7: MBOAT7 (79143); lysophosphatidic acid acyltransferase / lysophosphatidylinositol acyltransferase: AGPAT3, AGPAT4.
  1-Acyl-sn-glycero-3-phosphoserine => Phosphatidylserine. Acyl-CoA + 1-Acyl-sn-glycero-3-phosphoserine <=> CoA + Phosphatidylserine (R09035, EC 2.3.1.-). Catalysed by lysophospholipid acyltransferase: LPCAT4; lysophospholipid acyltransferase 5: LPCAT3; lysophospholipid acyltransferase 1/2: MBOAT2, MBOAT1.
  1-Acyl-sn-glycero-3-phosphoglycerol => Phosphatidylglycerol. Acyl-CoA + 1-Acyl-sn-glycero-3-phosphoglycerol <=> CoA + Phosphatidylglycerol (R09036, EC 2.3.1.-). Catalysed by lysophosphatidylcholine acyltransferase / lyso-PAF acetyltransferase: LPCAT2, LPCAT1; lysophospholipid acyltransferase: LPCAT4; lysocardiolipin and lysophospholipid acyltransferase: LCLAT1; lysophosphatidylglycerol acyltransferase 1: LPGAT1 (9926).

Compounds on the reference map, across all species
Acyl-CoA; L-Serine; Acetaldehyde; sn-Glycerol 3-phosphate; Glycerone phosphate; Choline; Phosphatidylcholine; Ethanolamine; CDP-diacylglycerol; CDP-choline; Phosphatidylglycerol; Ethanolamine phosphate; Phosphatidylethanolamine; Phosphatidate; CDP-glycerol; CDP-ethanolamine; Choline phosphate; sn-Glycerol 1-phosphate; 1,2-Diacyl-sn-glycerol; sn-Glycero-3-phosphocholine; 1-Acyl-sn-glycerol 3-phosphate; 1-Phosphatidyl-D-myo-inositol; N-Methylethanolamine phosphate; sn-Glycero-3-phosphoethanolamine; Phosphatidyl-N-methylethanolamine; Acetylcholine; Phosphatidylserine; Acylglycerone phosphate; 1-Acylglycerophosphoinositol; L-Serine-phosphoethanolamine; Phosphatidylglycerophosphate; 2-Acyl-sn-glycerol 3-phosphate; 1-Acyl-sn-glycero-3-phosphocholine; 2-Acyl-sn-glycero-3-phosphocholine; Phosphatidyl-N-dimethylethanolamine; 1-Acyl-sn-glycero-3-phosphoethanolamine; 3-(O-Geranylgeranyl)-sn-glycerol 1-phosphate; 2,3-Bis-(O-geranylgeranyl)-sn-glycerol 1-phosphate; 2-Acyl-sn-glycero-3-phosphoethanolamine; 2-Acyl-sn-glycero-3-phosphoserine; Aminoacyl-phosphatidylglycerol; Cardiolipin; Triethanolamine; Diethanolamine; Phosphodimethylethanolamine; CDP-2,3-bis-(O-geranylgeranyl)-sn-glycerol; 1-Acyl-sn-glycero-3-phosphoserine; 1-Acyl-sn-glycero-3-phosphoglycerol; Monolysocardiolipin; Diacylglycerylhomoserine; Diacylglyceryl-N,N,N-trimethylhomoserine; 2,3-Bis-(O-geranylgeranyl)-sn-glycero-1-phospho-L-serine; 2,3-Bis-(O-phytanyl)-sn-glycerol 1-phosphate; Heptaprenylglyceryl phosphate; Heptaprenylglycerol; Diacetylheptaprenylglycerol

Modules complete in this genome
  Phosphatidylcholine (PC) biosynthesis, choline => PC (M00090)
  Phosphatidylcholine (PC) biosynthesis, PE => PC (M00091)
  Phosphatidylethanolamine (PE) biosynthesis, ethanolamine => PE (M00092)

Drugs
  Pralidoxime chloride (USP); Pyridostigmine bromide (JP18/USP/INN); Donepezil hydrochloride (JP18/USP); Neostigmine bromide (JAN/USP/INN); Neostigmine methylsulfate (JP18/USP); Ambenonium chloride (JP18/INN); Distigmine bromide (JP18/INN); Pralidoxime iodide (JAN/USAN); Tacrine hydrochloride (USP); Galantamine hydrobromide (JAN/USP); Rivastigmine tartrate; Dimetacrine (INN); Rivastigmine (JAN/USP/INN); Galantamine (USAN/INN); Pralidoxime mesylate (USAN); Donepezil (JAN/INN); Neostigmine (BAN); Tacrine (INN); Ipidacrine hydrochloride hydrate (JAN); Buntanetap (USAN); Buntanetap tartrate (USAN); Benzgalantamine (USAN/INN); Benzgalantamine gluconate (USAN)

Related pathways
  Glycolysis / Gluconeogenesis; Glycine, serine and threonine metabolism; Glycerolipid metabolism; Inositol phosphate metabolism; Glycosylphosphatidylinositol (GPI)-anchor biosynthesis; Ether lipid metabolism; Pyruvate metabolism

References
  Racenis PV et al. The acyl dihydroxyacetone phosphate pathway enzymes for glycerolipid biosynthesis are present in the yeast Saccharomyces cerevisiae. J Bacteriol 174:5702-10 (1992) PMID:1512203
  Taniyama Y et al. Cloning and expression of a novel lysophospholipase which structurally resembles lecithin cholesterol acyltransferase. Biochem Biophys Res Commun 257:50-6 (1999) doi:10.1006/bbrc.1999.0411
  Athenstaedt K and Daum G. Phosphatidic acid, a key intermediate in lipid metabolism. Eur J Biochem 266:1-16 (1999) doi:10.1046/j.1432-1327.1999.00822.x
  Shields DJ et al. Membrane topography of human phosphatidylethanolamine N-methyltransferase. J Biol Chem 278:2956-62 (2003) doi:10.1074/jbc.M210904200
  Martinez-Morales F et al. Pathways for phosphatidylcholine biosynthesis in bacteria. Microbiology 149:3461-71 (2003) doi:10.1099/mic.0.26522-0
  Burgermeister M et al. Contribution of different pathways to the supply of phosphatidylethanolamine and phosphatidylcholine to mitochondrial membranes of the yeast Saccharomyces cerevisiae. Biochim Biophys Acta 1686:161-8 (2004) doi:10.1016/j.bbalip.2004.09.007
  Hsu L et al. Isolation and characterization of Escherichia coli K-12 mutants lacking both 2-acyl-glycerophosphoethanolamine acyltransferase and acyl-acyl carrier protein synthetase activity. J Biol Chem 266:13783-8 (1991) PMID:1649829
  Stone SJ and Vance JE. Phosphatidylserine synthase-1 and -2 are localized to mitochondria-associated membranes. J Biol Chem 275:34534-40 (2000) doi:10.1074/jbc.M002865200
